A drug

Properties:
Formula: C21H22Cl2N4O2
Exact mass: 432.1120
Mol weight: 433.33

Efficacy:
Antineoplastic, Extracellular signal-regulated kinase inhibitor

Targets:
ERK

Pathways of the targets:
MAPK signaling pathway (hsa04010)
Ras signaling pathway (hsa04014)
Pathways in cancer (hsa05200)

The drug described above: Ulixertinib (INN)
KEGG drug D11038

Classification:
Target-based classification of drugs > Protein kinases > Serine/threonine kinases > CMGC group > ERK

Cross-references:
CAS: 869886-67-9
PubChem: 354339133
PDB-CCD: EVK[PDBj]
